DYNLT1 (dynein, light chain, Tctex-type 1)
Signalling relations curated in SPIKE. Organism: Homo sapiens.

Interacts with: HSPB9 (Y2H) [PMID 17145710]; DVL2 (IP) [PMID 16713569]; FYN (IP) [PMID 16713569]; DYNLT1 (Y2H) [PMID 15503857]; DYNLT1 (Y2H) [PMID 15503857]